# naringenin degradation protein FdeJ
KEGG ortholog K26183
Symbol: fdeJ

Reactions catalysed:
* (2E,4E)-2,4-Dihydroxy-4-[6-(4-hydroxyphenyl)-2,4-dioxodihydro-2H-pyran-3(4H)-ylidene]but-2-enoate + H2O <=> 5-(4-Hydroxyphenyl)-3-oxovalero-delta-lactone + Oxaloacetate (R13076)

Pathways:
* Degradation of flavonoids (map00946)
